Left side:
- 3''-dehydroisoorientin [3''-dehydroisoorientin(1−)]: CHEBI:194218; formula C21H17O11, charge -1; SMILES O=C1[C@@H](O)[C@H](c2c([O-])cc3oc(-c4ccc(O)c(O)c4)cc(=O)c3c2O)O[C@H](CO)[C@H]1O
Right side:
- 1,5-anhydro-D-erythro-hex-1-en-3-ulose: CHEBI:195275; formula C6H8O5, charge 0; SMILES O=C1C(O)=CO[C@H](CO)[C@H]1O
- luteolin [luteolin-7-olate]: CHEBI:57545; formula C15H9O6, charge -1; SMILES O=c1cc(-c2ccc(O)c(O)c2)oc2cc([O-])cc(O)c12
Reaction SMILES (left to right): O=C1C=C(C2=CC(O)=C(O)C=C2)OC2=C1C(O)=C([C@@H]1O[C@H](CO)[C@@H](O)C(=O)[C@H]1O)C([O-])=C2>>O=C1C(O)=CO[C@H](CO)[C@H]1O.O=C1C=C(C2=CC=C(O)C(O)=C2)OC2=CC([O-])=CC(O)=C12
Status: approved, chemically balanced.

Enzymes curated in Swiss-Prot (4 proteins, 2 organisms):
- Eubacterium cellulosolvens (strain ATCC 43171 / JCM 9499 / 6) (Cillobacterium cellulosolvens): dfgB, C-glycoside deglycosidase beta subunit (I5AX49; experimental; PMID:34728636); dfgA, C-glycoside deglycosidase alpha subunit (I5AX50; experimental; PMID:34728636)
- Microbacterium trichothecenolyticum (Aureobacterium trichothecenolyticum): carB, C-glycoside deglycosidase alpha subunit (A0A0M2H8P8; experimental; PMID:34728636); carC, C-glycoside deglycosidase beta subunit (A0A0M2H929; experimental; PMID:34728636)

Literature: PMID:34728636

These participants make up RHEA:78771: 3''-dehydroisoorientin = 1,5-anhydro-D-erythro-hex-1-en-3-ulose + luteolin
